MNXR105089: UDP-N-acetylmuramoyl-L-alanyl-D-glutamyl-L-lysyl-D-alanyl-D-alanine synthetase (gamma-glutamate)

Reaction: D-alanyl-D-alanine (MNXM1364010) + a reduced ferredoxin [iron-sulfur] cluster (MNXM169) + ATP (MNXM3) + UDP-N-acetylmuramoyl-L-alanyl-gamma-D-glutamyl-L-lysine (MNXM740290) = an oxidized ferredoxin [iron-sulfur] cluster (MNXM178) + ADP (MNXM40333) + UDP-N-acetylmuramoyl-L-alanyl-gamma-D-glutamyl-L-lysyl-D-alanyl-D-alanine (MNXM730305) + phosphate (MNXM9)
Not balanced or not checked.

The same reaction in each source database:
- BiGG UGLDDS2_1 (UDP-N-acetylmuramoyl-L-alanyl-D-glutamyl-L-lysyl-D-alanyl-D-alanine synthetase (gamma-glutamate)): ADP C10H12N5O10P2 + Phosphate + UDP-N-acetylmuramoyl-L-alanyl-gamma-D-glutamyl-L-lysyl-D-alanyl-D-alanine + Oxidized ferredoxin = D-Alanyl-D-alanine + ATP C10H12N5O13P3 + Reduced ferredoxin + UDP-N-acetylmuramoyl-L-alanyl-gamma-D-glutamyl-L-lysine
